MNXR143921: reaction in the MetaNetX namespace

Reaction: UDP (MNXM1102128) + Wogonin 7-O-glucoside (MNXM722561) = UDP-alpha-D-glucose (MNXM1364019) + wogonin (MNXM4878)
Mass and charge balanced.
EC numbers: 2.4.1

The same reaction in each source database:
- MetaCyc RXN-14239: UDP-alpha-D-glucose + wogonin => wogonin 7-O-beta-D-glucoside + UDP + H+
- ModelSEED rxn45409: UDP-glucose + Wogonin = UDP + wogonin 7-O-beta-D-glucoside
